A drug group

Class
* Blood modifier agent

This drug group is P2Y12 receptor antagonist.
KEGG drug group DG01809

Members
* Thienopyridine
* DG00155  Clopidogrel
* D07729  Clopidogrel (USP/INN)
* D00769  Clopidogrel bisulfate (USP); Clopidogrel sulfate (JP19); Clopidogrel sulfate tablets (JP19)  <JP/US>
* D10823  Clopidogrel hydrochloride
* D10824  Clopidogrel besilate
* DG00156  Ticlopidine
* D08594  Ticlopidine (INN)
* D01028  Ticlopidine hydrochloride (JP19/USP)  <JP>
* D05597  Prasugrel hydrochloride (JAN/USAN)  <JP/US>
* D09017  Ticagrelor (JAN/USAN/INN)  <JP/US>
* Cangrelor
* D03359  Cangrelor (USAN/INN)
* D03361  Cangrelor tetrasodium (USAN)  <US>
* Elinogrel
* D09607  Elinogrel (USAN/INN)
* D09608  Elinogrel potassium (USAN)
* D08983  Regrelor disodium (USAN)
* D12979  Sumecigrel (USAN/INN)
